# KYNU
Organism: Homo sapiens
Identifier: Q16719
Protein name: Kynureninase

Regulation collected from pathway and interaction resources:
- AR (Androgen receptor) regulates transcription of KYNU [HTRIdb; PMID 20610535]

Intercellular roles and location: intracellular